Org 34850
Rattus norvegicus, Comparative Toxicogenomics Database, MeSH C526063

Interactions in context:
- Org 34850 binds to and results in decreased activity of NR3C1 protein (PMID 18496518)
- Org 34850 promotes the reaction [Fluoxetine results in decreased expression of SLC6A4 protein] (PMID 18496518)
